L-arginine biosynthesis in Deinococcus deserti (strain DSM 17065 / CIP 109153 / LMG 22923 / VCD115)

Class: Amino-acid biosynthesis

Regulator: Arginine repressor, gene argR (Deide_01490), UniProt C1CYD7
  Location: Cytoplasm
  Function: Regulates arginine biosynthesis genes.

Sub-pathway: N(2)-acetyl-L-ornithine from L-glutamate
Step 3 of 4: N-acetyl-gamma-glutamyl-phosphate reductase, gene argC (Deide_07080), UniProt C1D141, EC 1.2.1.38
  N-acetyl-L-glutamate 5-semialdehyde + phosphate + NADP(+) = N-acetyl-L-glutamyl 5-phosphate + NADPH + H(+) [RHEA:21588]
  Location: Cytoplasm
  Evidence for the pathway: by sequence model

Sub-pathway: carbamoyl phosphate from bicarbonate
Step 1 of 1: Carbamoyl phosphate synthase large chain, gene carB (Deide_00700), UniProt C1CXR4, EC 6.3.4.16, 6.3.5.5
  hydrogencarbonate + L-glutamine + 2 ATP + H2O = carbamoyl phosphate + L-glutamate + 2 ADP + phosphate + 2 H(+) [RHEA:18633]
  hydrogencarbonate + NH4(+) + 2 ATP = carbamoyl phosphate + 2 ADP + phosphate + 2 H(+) [RHEA:18029]
  Cofactors: Mg(2+), Mn(2+)
  Evidence for the pathway: by sequence model

Sub-pathway: L-arginine from L-ornithine and carbamoyl phosphate
Step 2 of 3: Argininosuccinate synthase, gene argG (Deide_00720), UniProt C1CXR6, EC 6.3.4.5
  L-citrulline + L-aspartate + ATP = 2-(N(omega)-L-arginino)succinate + AMP + diphosphate + H(+) [RHEA:10932]
  Location: Cytoplasm
  Evidence for the pathway: by sequence model
Step 3 of 3: Argininosuccinate lyase, gene argH (Deide_00760), UniProt C1CXS0, EC 4.3.2.1
  2-(N(omega)-L-arginino)succinate = fumarate + L-arginine [RHEA:24020]
  Location: Cytoplasm
  Evidence for the pathway: by sequence model
